# L-serine:tRNASec ligase (AMP-forming)
KEGG reaction R08218

Equation:
ATP + L-Serine + tRNA(Sec) <=> AMP + Diphosphate + L-Seryl-tRNA(Sec)

Compounds:
* ATP (C00002, C10H16N5O13P3)
* Diphosphate (C00013, H4P2O7)
* AMP (C00020, C10H14N5O7P)
* L-Serine (C00065, C3H7NO3)
* L-Seryl-tRNA(Sec) (C06481, C13H22NO12PR2(C5H8O6PR)n)
* tRNA(Sec) (C16636)

Substrate-product pairs:
* L-Seryl-tRNA(Sec) / tRNA(Sec) (RC00055)
* L-Serine / L-Seryl-tRNA(Sec) (RC00523)

Pathways:
* Aminoacyl-tRNA biosynthesis (map00970)

Enzymes:
* serine---tRNA ligase (EC 6.1.1.11)

Orthologs:
* seryl-tRNA synthetase (SARS, serS, K01875): human SARS2, SARS1; budding yeast SES1, DIA4; Arabidopsis SRS, AT5G27470; E. coli serS

Cross-references:
* RHEA: 42583
